Curated chemical-gene interactions, Comparative Toxicogenomics Database
Organism: Mus musculus

Effects on cell and tissue processes:
- the compound inhibits the reaction [Acetaminophen results in decreased glutathione biosynthetic process], in Liver (PMID 25753323)

Compound: schisandrol A (MeSH C520474)
